EC 2.7.7.19: polynucleotide adenylyltransferase (BRENDA) (part 2 of 5)
Reaction: ATP + RNAn = diphosphate + RNAn+1

Protein in Bos taurus: calf [Bollum 1974, Winters 1973a, Winters 1973b, Raabe 1991, Tsiapalis 1975, Wahle 1991b]; calf; 2 forms of enzyme: Mn2+-activated and Mg2+-activated [Edmonds 1982]; expression in Escherichia coli [Wahle 1991a]; studied in [Ohyama 1980, Kerwitz 2003, Holbein 2008]; PAPOLA (P25500) [Martin 2000, Chen 2010, Yang 2011]; recombinant enzyme [Wittmann 1997]; bovine PAP [Martin 2004]
Reaction and mechanism in Bos taurus: ATP + RNAn = diphosphate + RNAn+3'-A (mechanism) [Edmonds 1982]; ATP + RNAn = diphosphate + RNAn+3'-A (SN2-in-line-mechanism) [Wittmann 1997]; ATP + RNAn = diphosphate + RNAn+3'-A (binding of enzyme to nuclear poly(A) binding protein results in 80-fold increase in apparent affinity for RNA, mechanism) [Kerwitz 2003]
Natural substrates and products in Bos taurus: ATP + RNA -> ? (overview of biological function) [Edmonds 1982]; ATP + RNA -> ? (involved in the 3'-end processing of mRNA) [Wahle 1991b]
Substrates and products in Bos taurus: ATP + RNA -> diphosphate + RNA(A)n (highly specific for ATP) [Bollum 1974, Edmonds 1982, Winters 1973a, Tsiapalis 1975, Ohyama 1980]; ATP + RNA -> diphosphate + RNA(A)n (primer: viral RNA MS-2 and QB) [Bollum 1974]; ATP + RNA -> diphosphate + RNA(A)n (primer required) [Bollum 1974, Edmonds 1982, Winters 1973a, Raabe 1991, Tsiapalis 1975, Wahle 1991a, Wahle 1991b, Ohyama 1980]; ATP + RNA -> diphosphate + RNA(A)n (other nucleotides polymerized at less than 1% of the ATP rate) [Bollum 1974, Edmonds 1982]; ATP + RNA -> diphosphate + RNA(A)n (primer: rRNA 16S, E. coli) [Bollum 1974]; ATP + RNA -> diphosphate + RNA(A)n (primer: rRNA 23S, E. coli) [Bollum 1974]; ATP + RNA -> diphosphate + RNA(A)n (primer: poly(A)) [Bollum 1974]; ATP + RNA -> diphosphate + RNA(A)n (Mg2+-activated enzyme from calf thymus or HeLa cells prefers either longer poly(A) or RNAs rather than shorter oligomers of AMP) [Edmonds 1982]; ATP + RNA -> diphosphate + RNA(A)n (Mn2+-activated enzymes are indifferent to primer length) [Edmonds 1982]; ATP + RNA -> diphosphate + RNA(A)n (no specificity for the 3'-terminal nucleotides) [Edmonds 1982, Winters 1973a]; ATP + RNA -> diphosphate + RNA(A)n (no specificity for the 3'-terminal nucleotides when poly(C) and poly(I), but not poly(U), primes poly(A) synthesis with the Mg2+-activated enzyme) [Edmonds 1982]; ATP + RNA -> diphosphate + RNA(A)n (Mg2+-activated calf thymus enzyme uses poly(A), tRNA, small RNA fragments from calf thymus RNA well, but HeLa 18 and 28S rRNA and MS-1 RNA poorly if at all) [Edmonds 1982]; ATP + RNA -> diphosphate + RNA(A)n (rather low specificity for primer) [Edmonds 1982, Winters 1973a]; overview on substrates and primers [Edmonds 1982]; ATP + RNA -> diphosphate + RNA(A)n (primer required; product: polyadenylate sequences of 100-200 AMP residues) [Winters 1973b]; ATP + RNA -> diphosphate + RNA(A)n (influence of shape and size on priming efficiency; product: polyadenylate sequences of 100-200 AMP residues) [Winters 1973b]; ATP + oligoadenylate -> ? [Tsiapalis 1975]; ATP + RNA -> diphosphate + RNA(A)n (primer: variety of oligoribonucleotides having free 3'-OH) [Tsiapalis 1975]; ATP + oligo(A)n -> diphosphate + oligo(A)n+1 [Wahle 1991b]; ATP + poly(A)n -> diphosphate + poly(A)n+1 [Wahle 1991b]; ATP + RNA -> diphosphate + RNA(A)n (elongation of the primer is distributive) [Wahle 1991b]; ATP + myosin short poly(A) -> ? [Ohyama 1980]; ATP + RNA -> diphosphate + RNA(A)n (no primer: mixture of tRNA) [Ohyama 1980]
Substrates and products in Bos taurus: ATP + RNA -> diphosphate + RNA(A)n (primer: short poly(U)) [Ohyama 1980]; ATP + RNA -> diphosphate + RNA(A)n (primer: poly(G,U)) [Ohyama 1980]; ATP + RNA -> diphosphate + RNA(A)n (no primer: phage RNA) [Ohyama 1980]; ATP + RNA -> diphosphate + RNA(A)n (poly(A) is the most effective primer) [Ohyama 1980]; ATP + RNA -> diphosphate + RNA(A)n (no primer: poly(G)) [Ohyama 1980]; ATP + RNA -> diphosphate + RNA(A)n (no primer: poly(C)) [Ohyama 1980]; adenosine 5'-O-(1-thiotriphosphate) + RNA -> diphosphate + ? (SP-diastereomer) [Wittmann 1997]; ATP + RNA -> diphosphate + RNA(A)n (enzyme has no ATPase or poly(A) degrading activity) [Wittmann 1997]; ATP + RNA (A)15 -> diphosphate + RNA (A)16 [Martin 2004]; ATP + RNA(A)15 -> diphosphate + RNA(A)16 [Martin 2004]; ATP + RNAn -> diphosphate + RNAn+1 (adenine can bind in two different configurations in the PAP active site) [Martin 2004]; ATP + RNA -> diphosphate + RNA(A)n [Holbein 2008]; ATP + RNA primer -> diphosphate + RNA primer-A (in absence of ATP: no activity with 8-Cl-ATP, and 8-amino-ATP results in chain termination, in presence of ATP: polyadenylation of the primer is blocked (inhibited) by 8-amino-ATP and 8-Cl-ATP) [Chen 2010]
Metals and ions in Bos taurus: Mg2+ (one-fifth of the activity of Mg2+ in NTP activation) [Bollum 1974]; Mn2+ (required for NTP activation) [Bollum 1974]; Mg2+ (divalent cation requirement may be fulfilled by Mn2+, Mg2+ or a combination of the two depending on the source of the enzyme) [Edmonds 1982]; Mn2+ (divalent cation requirement may be fulfilled by Mn2+, Mg2+ or a combination of the two depending on the source of the enzyme) [Edmonds 1982]; overview: ion requirements, poly(A) polymerases purified from different sources, and in some cases even from the same source, respond differently to the presence of Mg2+ and Mn2+ [Edmonds 1982]; Mg2+ (more active in presence of Mg2+ than Mn2+) [Winters 1973a]; Mn2+ (more active in presence of Mg2+ than Mn2+) [Winters 1973a]; Mn2+ (required) [Tsiapalis 1975, Ohyama 1980]; KCl (requirement is dependent on the primer and the divalent cation used) [Wahle 1991b]; Mg2+ (more active in presence of Mn2+ than Mg2+) [Wahle 1991b]; Mg2+ (optimal concentration: 4-6 mM) [Wahle 1991b]; Mn2+ (more active in presence of Mn2+ than Mg2+) [Wahle 1991b]; Mn2+ (optimal concentration: 0.5 mM (at 0.5 mM ATP)) [Wahle 1991b]; Mg2+ (completely inactive in presence of Mg2+) [Ohyama 1980]; Mg2+ (optimal concentration is about 5 mM) [Martin 2004]
Inhibitors (-) in Bos taurus: 2'-dATP [Edmonds 1982]; 3'-dATP [Edmonds 1982]; CTP [Edmonds 1982]; diphosphate (noncompetitive to ATP and primer) [Edmonds 1982]; GTP [Edmonds 1982]; K+ (above 50 mM; KCl) [Edmonds 1982]; overview [Edmonds 1982]; N-ethylmaleimide (inhibits Mn2+-activated enzyme) [Edmonds 1982]; Na+ (above 50 mM; NaCl) [Edmonds 1982]; phosphate [Edmonds 1982]; polyamines [Edmonds 1982]; Proflavine (only at very high levels) [Edmonds 1982]; rifamycin AF/013 (O-n-octyloxime of 3-formylrifamycin SV) [Edmonds 1982]; UTP [Edmonds 1982]; cordycepin (not) [Winters 1973a]; Ionic strength [Winters 1973a]; K+ (100 mM; KCl) [Winters 1973a]; not inhibitory: actinomycin D; not inhibitory: alpha-amanitin [Winters 1973a]; NH4+ (10-40 mM; ammonium sulfate) [Winters 1973a]; diphosphate [Tsiapalis 1975, Ohyama 1980]; insensitive to high levels of RNA-polymerase inhibitors [Tsiapalis 1975]; Na2HPO4 [Tsiapalis 1975]; Ribonucleoside triphosphates other than ATP [Tsiapalis 1975]; Bentonite [Ohyama 1980]; heparin [Ohyama 1980]; Polyvinyl sulfate [Ohyama 1980]; CaCl2 (remaining activity 3%) [Martin 2004]; CoCl2 (remaining activity 75%) [Martin 2004]; CuCl2 (remaining activity 0.1%) [Martin 2004]; Mn2+ (high concentrations) [Martin 2004]; Zn2+ (inhibits PAP activity at concentrations above 10 µM in the presence of 5 mM MgCl2) [Martin 2004]; Polyphosphate (with 20 nM to 0.002 mM of polyphosphate the length of the products is reduced but inhibition is not complete) [Holbein 2008]
KM in Bos taurus: 0.05 mM for ATP (p(A)3 primer, Mn2+-activated calf thymus enzyme) [Edmonds 1982]; 0.05 mM for ATP (oligoadenylate (in presence of Mn2+)) [Tsiapalis 1975]; 0.2 mM for oligoadenylate (in presence of Mg2+, pH 9.0, 35°C) [Tsiapalis 1975]; 0.0036 mM for poly(A)n (Mn2+-activated enzyme, pH 8.3, 37°C) [Wahle 1991b]; 0.01 mM for oligo(A)n (Mn2+-activated enzyme, pH 8.3, 37°C) [Wahle 1991b]; 0.14-0.36 mM for poly(A)n (Mg2+-activated enzyme, pH 8.3, 37°C) [Wahle 1991b]; 0.3 mM for oligo(A)n (Mg2+-activated enzyme, pH 8.3, 37°C) [Wahle 1991b]; 0.007 mM for short poly(A) [Ohyama 1980]; 0.136 mM for ATP (mutant D167N) [Martin 2004]; 0.154 mM for ATP (mutant D167N/N202A) [Martin 2004]; 0.207 mM for ATP (mutant N239A) [Martin 2004]; 0.213 mM for ATP (mutant F153A) [Martin 2004]; 0.229 mM for ATP (wild-type, reactions are started with the addition of PAP and incubated at 37 °C for 15 minutes. Reactions are stopped by the addition of 8 microL of stop buffer (formamide with trace amount of bromophenol blue dye)) [Martin 2004]; 0.232 mM for ATP (mutant V156A) [Martin 2004]; 0.247 mM for ATP (mutant A319R) [Martin 2004]; 0.248 mM for ATP (mutant K158A) [Martin 2004]; 0.255 mM for ATP (mutant R199A) [Martin 2004]; 0.256 mM for ATP (mutant V154A) [Martin 2004]; 0.266 mM for ATP (mutant V247A) [Martin 2004]; 0.275 mM for ATP (mutant N202A) [Martin 2004]; 0.297 mM for ATP (mutant V247R) [Martin 2004]; 0.298 mM for ATP (mutant Q323A) [Martin 2004]; 0.357 mM for ATP (mutant V206A) [Martin 2004]; 0.361 mM for ATP (mutant F100D) [Martin 2004]; 0.503 mM for ATP (mutant K232A) [Martin 2004]; 0.51 mM for RNA (A)15 (mutant A319R) [Martin 2004]; 0.627 mM for ATP (mutant D167N/T317G) [Martin 2004]; 0.74 mM for RNA (A)15 (mutant K232A) [Martin 2004]; 1.002 mM for ATP (mutant T317G) [Martin 2004]; 1.34 mM for RNA (A)15 (wild-type) [Martin 2004]; 1.402 mM for ATP (mutant Y237A) [Martin 2004]; 1.43 mM for RNA (A)15 (mutant K228A) [Martin 2004]; 1.47 mM for RNA (A)15 (mutant V154A) [Martin 2004]; 1.88 mM for RNA (A)15 (mutant Q323A) [Martin 2004]; 2.191 mM for ATP (mutant K228A) [Martin 2004]; 2.63 mM for RNA (A)15 (mutant Y237A) [Martin 2004]; 2.8 mM for RNA (A)15 (mutant V206A) [Martin 2004]; 3.13 mM for RNA (A)15 (mutant T317G) [Martin 2004]; 5.31 mM for RNA (A)15 (mutant K158A) [Martin 2004]; 6.94 mM for RNA (A)15 (mutant N239A) [Martin 2004]; 7.32 mM for RNA (A)15 (mutant V156A) [Martin 2004]; 9.85 mM for RNA (A)15 (mutant V247A) [Martin 2004]; 10.21 mM for RNA (A)15 (mutant R199A) [Martin 2004]
KM in Bos taurus: 11.16 mM for RNA (A)15 (mutant V247R) [Martin 2004]; 11.44 mM for RNA (A)15 (mutant N202A) [Martin 2004]; 12.72 mM for RNA (A)15 (mutant G203H) [Martin 2004]; 13.15 mM for RNA (A)15 (mutant D167N) [Martin 2004]; 14.37 mM for RNA (A)15 (mutant F100D) [Martin 2004]; 16.41 mM for RNA (A)15 (mutant D167N/N202A) [Martin 2004]; 18.82 mM for RNA (A)15 (mutant D167N/T317G) [Martin 2004]; 22.84 mM for RNA (A)15 (mutant D167N/V247R) [Martin 2004]; 24.99 mM for RNA (A)15 (mutant F153A) [Martin 2004]
kcat in Bos taurus: 30 s-1 for ATP (cosubstrates rA(pA)5, pH 9.0, 35°C) [Tsiapalis 1975]; 0.002 s-1 for ATP (mutant V247R) [Martin 2004]; 0.0025 s-1 for RNA(A)15 (mutant D167N/V247R) [Martin 2004]; 0.006 s-1 for ATP (mutant D167N/N202A) [Martin 2004]; 0.006 s-1 for RNA(A)15 (mutant G203H) [Martin 2004]; 0.007 s-1 for ATP (mutant D167N/T317G) [Martin 2004]; 0.009 s-1 for ATP (mutant D167N) [Martin 2004]; 0.015 s-1 for ATP (mutant F100D) [Martin 2004]; 0.018 s-1 for ATP (mutant V156A) [Martin 2004]; 0.022 s-1 for ATP (mutant N202A) [Martin 2004]; 0.08 s-1 for RNA(A)15 (mutant N202A) [Martin 2004]; 0.098 s-1 for ATP (mutant R199A) [Martin 2004]; 0.1 s-1 for RNA(A)15 (mutant D167N/N202A) [Martin 2004]; 0.18 s-1 for RNA(A)15 (mutant V247R) [Martin 2004]; 0.26 s-1 for RNA(A)15 (mutant D167N/T317G) [Martin 2004]; 0.308 s-1 for ATP (mutant F153A) [Martin 2004]; 0.39 s-1 for RNA(A)15 (mutant V156A) [Martin 2004]; 0.67 s-1 for RNA(A)15 (mutant F100D) [Martin 2004]; 0.82 s-1 for ATP (mutant K158A) [Martin 2004]; 0.82 s-1 for RNA(A)15 (mutant R199A) [Martin 2004]; 1.055 s-1 for ATP (mutant N239A) [Martin 2004]; 1.073 s-1 for ATP (mutant Y237A) [Martin 2004]; 1.15 s-1 for ATP (mutant K228A) [Martin 2004]; 1.24 s-1 for ATP (mutant V154A) [Martin 2004]; 1.25 s-1 for ATP (mutant T317G) [Martin 2004]; 1.411 s-1 for ATP (mutant V247A) [Martin 2004]; 1.43 s-1 for RNA(A)15 (mutant D167N) [Martin 2004]; 1.476 s-1 for ATP (mutant K232A) [Martin 2004]; 3.19 s-1 for ATP (mutant V206A) [Martin 2004]; 4.203 s-1 for ATP (wild-type, reactions are started with the addition of PAP and incubated at 37 °C for 15 minutes. Reactions are stopped by the addition of 8 microL of stop buffer (formamide with trace amount of bromophenol blue dye)) [Martin 2004]; 4.88 s-1 for ATP (mutant Q323A) [Martin 2004]; 6.092 s-1 for ATP (mutant A319R) [Martin 2004]; 6.76 s-1 for RNA(A)15 (mutant K228A) [Martin 2004]; 6.86 s-1 for RNA(A)15 (mutant T317G) [Martin 2004]; 8.18 s-1 for RNA(A)15 (mutant K158A) [Martin 2004]; 10.52 s-1 for RNA(A)15 (mutant F153A) [Martin 2004]; 11.37 s-1 for RNA(A)15 (mutant N239A) [Martin 2004]; 12.58 s-1 for RNA(A)15 (mutant V206A) [Martin 2004]; 19.25 s-1 for RNA(A)15 (mutant Y237A) [Martin 2004]; 19.71 s-1 for RNA(A)15 (mutant Q323A) [Martin 2004]; 20.34 s-1 for RNA(A)15 (mutant K232A) [Martin 2004]; 22.75 s-1 for RNA(A)15 (mutant A319R) [Martin 2004]; 22.78 s-1 for RNA(A)15 (wild-type) [Martin 2004]; 28.96 s-1 for RNA(A)15 (mutant V154A) [Martin 2004]; 34.5 s-1 for RNA(A)15 (mutant V247A) [Martin 2004]
Specific activity in Bos taurus: 28.33 µmol/min/mg (35°C, pH 9.0) [Tsiapalis 1975]
Localisation in Bos taurus: soluble [Bollum 1974, Tsiapalis 1975]; cytoplasm [Edmonds 1982, Tsiapalis 1975]; nucleus [Edmonds 1982, Winters 1973a, Ohyama 1980]
Source tissue in Bos taurus: thymus [Bollum 1974, Edmonds 1982, Winters 1973a, Winters 1973b, Tsiapalis 1975, Wahle 1991b]; liver [Edmonds 1982, Ohyama 1980]
Post-translational modification in Bos taurus: not glycosylated [Wahle 1991b]
Variants in Bos taurus: D167N (strong reduction of catalytic efficiency) [Martin 2004]; D167N/N202A (sharp decrease in catalytic efficiency) [Martin 2004]; D167N/T317G (sharp decrease in catalytic efficiency) [Martin 2004]; D167N/V247R (sharp decrease in catalytic efficiency) [Martin 2004]; F100D (strong reduction of catalytic efficiency) [Martin 2004]; G203H (strong reduction of catalytic efficiency) [Martin 2004]; K228A (increase in Km for ATP) [Martin 2004]; K232A (increase in Km for ATP) [Martin 2004]; N202A (high Km value for RNA, strong reduction of catalytic efficiency, incorporates etheno-ATP and N1-methyl-ATP better than wild-type, but incorporates N6-methyl-ATP poorly) [Martin 2004]; N239A (kcat for ATP is reduced fourfold) [Martin 2004]; R199A (reduces kcat for RNA about 30-fold) [Martin 2004]; T317G (increase in Km for ATP, tolerates etheno-ATP and GTP, rejects N6-methyl-ATP) [Martin 2004]; V156A (strong reduction of catalytic efficiency) [Martin 2004]; V247R (kcat for ATP is reduced 2000-fold, strong reduction of catalytic efficiency) [Martin 2004]; Y237A (increase in Km for ATP) [Martin 2004]; C36S/C118V/A152C/C160S/C197S/C257S/C293S/C204V (introduction of a Cys residue in a mutant lacking all endogenous Cys residues. Mutant achieves maximum specific disulfide cross-linking efficiency. The resulting construct is active and, when mixed with a chemically modified RNA, yields crystals of an enzyme-RNA complex) [Yang 2011]; C36S/C118V/C160S/C197S/C257S/C293S/C204V (mutation of all seven endogenous cysteine residues. Mutant is able to bind RNA at a level similar to that of wild-type, but no longer forms nonspecific disulfide cross-links with the modified RNA) [Yang 2011]
Subunits in Bos taurus: monomer (1 * 62000, SDS-PAGE) [Bollum 1974, Tsiapalis 1975]; monomer (1 * 60000, Mn2+-activated enzyme, denaturing gel electrophoresis) [Edmonds 1982]; monomer (1 * 57000, SDS-PAGE) [Ohyama 1980]; x * 85000, SDS-PAGE, recombinant enzyme [Wittmann 1997]; binding of enzyme to nuclear poly(A) binding protein results in 80-fold increase in apparent affinity for RNA, mechanism [Kerwitz 2003]
Molecular weight in Bos taurus: 62000 Da [Bollum 1974]; 60000 Da (Mn2+-activated enzyme, sedimentation analysis, gel filtration) [Edmonds 1982]; 120000-140000 Da (Mg2+-activated enzyme, gel filtration) [Edmonds 1982]; 140000-160000 Da (gel filtration) [Winters 1973a]; 76990 Da (predicted from nucleotide sequence) [Raabe 1991]; 62000 Da (sucrose density gradient sedimentation, gel filtration) [Tsiapalis 1975]; 82400 Da (predicted from nucleotide sequence) [Wahle 1991a]; 57000 Da (and 60000, 2 major forms of enzyme, gel filtration) [Wahle 1991b]; 60000 Da (and 57000, 2 major forms of enzyme, gel filtration) [Wahle 1991b]; 57000 Da (glycerol density gradient centrifugation) [Ohyama 1980]; 85000 Da (x * 85000, SDS-PAGE, recombinant enzyme) [Wittmann 1997]
pH optimum in Bos taurus: 8.2 [Bollum 1974, Winters 1973a]; 8.3 [Tsiapalis 1975]; 8 (Mg2+-activated enzyme) [Wahle 1991b]; 8.3 (Mn2+-activated enzyme) [Wahle 1991b]
pH range in Bos taurus: 7-9 (active in this range) [Edmonds 1982]; 7-8.8 (about 50% of maximum activity at pH 7.0 and pH 8.8) [Tsiapalis 1975]; 7.2-9.2 (pH 7.2: 55% of maximum activity, pH 9.2: 62% of maximum activity) [Wahle 1991b]
Temperature optimum in Bos taurus: 37 °C (assay at) [Winters 1973a]; 35 °C (assay at) [Tsiapalis 1975]
Stability in Bos taurus: freezing and thawing accelerates inactivation [Tsiapalis 1975]
Storage in Bos taurus: -20°C, 50% glycerol, 80% inactivation in the first few weeks, the 20% remaining activity is stable for more than 2 years [Tsiapalis 1975]; -70°C or under liquid nitrogen, extensive inactivation [Tsiapalis 1975]; -80°C, storage for 5 days including 2 cycles of freezing and thawing results in 35% inactivation [Wahle 1991b]; -70°C, stable [Ohyama 1980]; -80°C, 10-20 mg protein/ml, flash frozen [Martin 2004]
Crystal structure in Bos taurus: in complex with an ATP analog [Martin 2000]; Crystals of PAP complexed to 3'-dATP and Mn2+ are grown from a solution made of 22% (w/v) polyethylene glycol 8000, 100 mM Mes (pH 6), 120 mM ammonium sulfate, 5 mM CaCl2, 2 mM MnCl2, and 2 mM beta-mercaptoethanol. Cocrystallization of PAP with 3'-dATP and MgCl2 is performed under conditions similar to those reported, with the exception that 5 mM MgCl2 is used instead of 2 mM MnCl2. Crystals are of the space group p212121, with one monomer per asymmetric unit and a solvent content of ~55%. [Martin 2004]; mutant C36S/C118V/A152C/C160S/C197S/C257S/C293S/C204V in complex with a chemically modified RNA, to 2.25 A resolution [Yang 2011]
Cloning in Bos taurus: expression in Escherichia coli [Martin 2004]; expression in Escherichia coli Rosetta (DE3) pLysS cells [Yang 2011]
Purification in Bos taurus: homogenous preparation of bovine enzyme [Bollum 1974]; overview: purification methods [Edmonds 1982]; calf [Winters 1973a, Tsiapalis 1975, Wahle 1991b]
Names used in Bos taurus: PAP [Martin 2004, Holbein 2008, Yang 2011]; poly(A) polymerase [Martin 2004, Holbein 2008]; poly(A) polymerase II [Chen 2010]

Protein in Saccharomyces cerevisiae: studied in [Lingner 1991, Bard 2000, Sillero 2003, Hooker 2001, Zhelkovsky 1995, Sillero 2002, Balbo 2005, Chen 2004, Houseley 2006, Mellman 2008, Holbein 2008]; recombinant wild-type and mutant Pap1 were expressed, using the T7 expression system [Zhelkovsky 2004]; PAP1 (P29468) [Balbo 2007a, Meinke 2008, Balbo 2007b, Ezeokonkwo 2012]; TRF5 (P48561) [Losh 2015]
Natural substrates and products in Saccharomyces cerevisiae: 2-aminopurine riboside triphosphate + RNA -> ? [Balbo 2007b]
Substrates and products in Saccharomyces cerevisiae: ATP + RNA -> diphosphate + RNA(A)n (highly specific for ATP; product: no apparent length limitation for the poly(A) tail synthesized) [Lingner 1991]; ATP + RNA -> diphosphate + RNA(A)n (primer: various E. coli tRNAs or rRNAs; product: no apparent length limitation for the poly(A) tail synthesized) [Lingner 1991]; ATP + RNA -> diphosphate + RNA(A)n (elongation of the primer is distributive; product: no apparent length limitation for the poly(A) tail synthesized) [Lingner 1991]; ATP + RNA -> diphosphate + RNA(A)n (primer required; product: no apparent length limitation for the poly(A) tail synthesized) [Lingner 1991]; ATP + RNA -> diphosphate + RNA(A)n (primer: RNA homopolymers; product: no apparent length limitation for the poly(A) tail synthesized) [Lingner 1991]; ATP + oligo(A)17C -> diphosphate + oligo(A)18C [Balbo 2005]; ATP + oligo(A)18 -> diphosphate + oligo(A)19 [Balbo 2005]; ATP + RNAn -> diphosphate + RNAn+1 [Balbo 2005, Chen 2004, Zhelkovsky 2004]; CTP + RNAn -> diphosphate + RNAn+1 [Balbo 2005]; ATP + oligo(A)14 -> diphosphate + oligo(A)15 [Zhelkovsky 2004]; (A)n + ATP -> (A)n+1 + diphosphate [Balbo 2007a]; (A)n + CTP -> (A)n-C + diphosphate [Balbo 2007a]; (A)n + diphosphate -> (A)n-1 + ATP [Balbo 2007a]; (A)n + GTP -> (A)n-G + diphosphate [Balbo 2007a]; ATP + RNA -> diphosphate + RNA(A)n [Balbo 2007a, Meinke 2008, Mellman 2008, Holbein 2008]; ATP + RNA -> diphosphate + RNA(A)n (PAP catalyzes the synthesis of poly(A) tails on the 3'-end of pre-mRNA) [Balbo 2007b]
Metals and ions in Saccharomyces cerevisiae: KCl (optimal concentration: 60 mM) [Lingner 1991]; Mg2+ (more active in presence of Mn2+ than Mg2+) [Lingner 1991]; Mg2+ (optimal concentration depends on ATP concentration) [Lingner 1991]; Mn2+ (more active in presence of Mn2+ than Mg2+) [Lingner 1991]; Mn2+ (optimal concentration depends on ATP concentration) [Lingner 1991]; Mg2+ (essential for activity) [Balbo 2007a]; Mg2+ (required for activity) [Balbo 2007b]
Activators (+) in Saccharomyces cerevisiae: Dinucleotide (in presence of 0.5 mM ATP, activation in decreasing order: GP4G, GP3G, AP6A, GP2G, AP4A, AP2A, GP5G, AP5A, AP3A, activation at 0.01 mM is 4-10fold) [Sillero 2002]; other phosphoinositides besides phosphatidylinositol 4,5-bisphosphate do not affect Star-PAP activity, and no phosphoinositide has an effect on PAPalpha activity [Mellman 2008]; phosphatidylinositol 4,5-bisphosphate (in the presence of 50 mM phosphatidylinositol 4,5-bisphosphate Star-PAP activity is markedly stimulated) [Mellman 2008]
Inhibitors (-) in Saccharomyces cerevisiae: N-ethylmaleimide [Lingner 1991]; Polyphosphate (inhibition depends on chain length, P3 10% at 0.001 mM, P4 60% at 0.001 mM, P15 90% at 0.001 mM, P35 100% at 0.001 mM) [Sillero 2003]; 3'-dATP [Hooker 2001, Chen 2004]; alpha, beta-methylene-ATP (a nonreactive ATP analogue) [Balbo 2005]; diphosphate (product inhibitor) [Balbo 2005]; 8-amino-ATP (C-8 substitution influences sugar pucker conformation, which may affect yPAP efficiently) [Chen 2004]; 8-aza-ATP (slight inhibition) [Chen 2004]; 8-azido-ATP (slight inhibition) [Chen 2004]; 8-bromo-ATP (halogen modification at C-8 may negatively affect the ability of the enzyme to activate the ATP substrate or to transfer the AMP group from the enzyme to the RNA substrate) [Chen 2004]; 8-chloro-ATP [Chen 2004]; Fip1, a component of yeast polyadenylation factor I, has an inhibitory effect on the enzyme activity because it competes with RNA for access to the C-RBS region [Zhelkovsky 2004]; Fippbd peptide does not inhibit Pap1 activity even at concentrations in excess of 0.2 mM [Meinke 2008]; Cordycepin triphosphate (5.0 mM) [Mellman 2008]; Polyphosphate (potent inhibitor of poly(A) polymerase activity, almost complete inhibition at 200 nM) [Holbein 2008]
Ki in Saccharomyces cerevisiae: 0.0002 mM for polyphosphate P15 (competitive, 30°C, pH 7.0) [Sillero 2003]; 0.0005 mM for polyphosphate P4 (competitive, 30°C, pH 7.0) [Sillero 2003]; 0.0004-0.0006 mM for 3'-dATP (30°C, pH 8.0) [Hooker 2001]; 0.0019 mM for 8-amino-ATP (incubation at 37 °C for 20 min) [Chen 2004]; 0.0063 mM for 3'-dATP (incubation at 37 °C for 20 min) [Chen 2004]
KM in Saccharomyces cerevisiae: dependence on divalent cation concentration [Lingner 1991]; 0.05 mM for ATP (30°C, pH 8.0) [Hooker 2001]; 0.308 mM for ATP (37°C, pH 8.0) [Sillero 2002]; 0.0263 mM for oligo(A)17C (incubation at 30 °C for 15 min in the presence of MgATP2-) [Balbo 2005]; 0.0359 mM for ATP [Balbo 2005, Balbo 2007b]; 0.0468 mM for oligo(A)18 (incubation at 30 °C for 15 min in the presence of MgATP2-) [Balbo 2005]; 0.0642 mM for oligo(A)18 (incubation at 30 °C for 15 min in the presence of MgCTP2-) [Balbo 2005]; 0.1036 mM for CTP [Balbo 2005]; 0.123 mM for ATP (incubation at 30 °C for 15 min, using oligo(A)17C (a modification of the 3'-terminal residue from A to C)) [Balbo 2005]; 0.0005 mM for oligo(A)14 (wild-type PAP, incubation at 30 °C) [Zhelkovsky 2004]; 0.006 mM for oligo(A)14 (mutant Y224S) [Zhelkovsky 2004]; 0.015 mM for oligo(A)14 (mutant Y224F) [Zhelkovsky 2004]; 0.028 mM for oligo(A)14 (mutant N226A) [Zhelkovsky 2004]; 0.031 mM for ATP (mutant Y224S) [Zhelkovsky 2004]; 0.037 mM for oligo(A)14 (mutant K215A) [Zhelkovsky 2004]; 0.04 mM for ATP (wild-type PAP) [Zhelkovsky 2004]; 0.06 mM for ATP (mutant Y224F) [Zhelkovsky 2004]; 0.062 mM for ATP (mutant N226A) [Zhelkovsky 2004]; 0.096 mM for ATP (mutant K215A) [Zhelkovsky 2004]; 0.036 mM for ATP (wild-type, pH 7.0, 30°C) [Balbo 2007a]; 0.0468 mM for (A)n (wild-type, pH 7.0, 30°C) [Balbo 2007a]; 0.055 mM for GTP (mutant N226A, pH 7.0, 30°C) [Balbo 2007a]; 0.062 mM for GTP (wild-type, pH 7.0, 30°C) [Balbo 2007a]; 0.08 mM for ATP (mutant N189A, pH 7.0, 30°C) [Balbo 2007a]; 0.104 mM for CTP (wild-type, pH 7.0, 30°C) [Balbo 2007a]; 0.106 mM for (A)n (mutant N189A, pH 7.0, 30°C) [Balbo 2007a]; 0.14 mM for CTP (mutant N226A, pH 7.0, 30°C) [Balbo 2007a]; 0.148 mM for CTP (mutant N189A, pH 7.0, 30°C) [Balbo 2007a]; 0.195 mM for (A)n (mutant K215A, pH 7.0, 30°C) [Balbo 2007a]; 0.249 mM for ATP (mutant N226A, pH 7.0, 30°C) [Balbo 2007a]; 0.367 mM for (A)n (mutant N226A, pH 7.0, 30°C) [Balbo 2007a]; 0.368 mM for CTP (mutant K215A, pH 7.0, 30°C) [Balbo 2007a]; 0.406 mM for ATP (mutant K215A, pH 7.0, 30°C) [Balbo 2007a]; 0.711 mM for (A)n (mutant Y224F, pH 7.0, 30°C) [Balbo 2007a]; 0.929 mM for ATP (mutant Y224F, pH 7.0, 30°C) [Balbo 2007a]; 4.7 mM for CTP (mutant Y224F, pH 7.0, 30°C) [Balbo 2007a]; 0.0197 mM for 2-aminopurine riboside triphosphate [Balbo 2007b]
Function in Saccharomyces cerevisiae: physiological function (nuclear RNA-dependent ATPase Mtr4 and either the nuclear non-canonical poly(A) polymerases, Trf4 or Trf5 assemble into a Trf4/5Air1/2/Mtr4 polyadenylation complex TRAMP. Disrupting the Mtr4/Trf interaction disrupts specific TRAMP and exosome functions, including small nucleolar RNA processing. A 20 amino acid peptide, residues 98-117 in the N-terminus of Trf5 is important for TRAMP complex formation) [Losh 2015]
Localisation in Saccharomyces cerevisiae: nucleus [Mellman 2008]
Variants in Saccharomyces cerevisiae: deletion of C-terminal 31 amino acids has no effect, deletion of C-terminal 67 amino acids affects RNA binding, deletion of N-terminal 18 amino acids eliminates specific activity [Zhelkovsky 1995]; mutation of bovine residue N202 (equivalent to yeast N189) to alanine has essentially no effect on the apparent Km for ATP, but has a pronounced effect on the apparent Vmax, suggesting that this residue is particularly important in the recognition of the adenine of ATP [Balbo 2005]; K215A (74- and 56-fold increase in the Km for oligo(A)14 in comparison with wild-type enzyme, 2.8-3.6-fold decrease in Vmax) [Zhelkovsky 2004]; N226A (74- and 56-fold increase in the Km for oligo(A)14 in comparison with wild-type enzyme) [Zhelkovsky 2004]; Y224F (30-fold increase in the Km for oligo(A)14 in comparison with wild-type enzyme, 2.8-3.6-fold decrease in Vmax) [Zhelkovsky 2004]; Y224S (12-fold increase in the Km for oligo(A)14 in comparison with wild-type enzyme, 2.8-3.6-fold decrease in Vmax) [Zhelkovsky 2004]; strain lacking the Rrp6p component of the nuclear exosome accumulate polyadenylated forms of different ribosomal RNA precursors. This polyadenylation is reduced in strains lacking polynucleotide adenylyltransferase Trf5p and enhanced in strains overexpressing Trf5p [Houseley 2006]; D154A (crystallization data, closed conformation with extensive interactions between substrates and all three polymerase domains) [Balbo 2007a]; D154A (the mutant has a nearly identical melting temperature as wild type PAP) [Balbo 2007a]; K215A (2- to 4fold increase in Km values) [Balbo 2007a]; K215A (the mutant has a nearly identical melting temperature as wild type PAP) [Balbo 2007a]; N189A (residue bridges the N and middle domains in the closed state) [Balbo 2007a]; N189A (the mutant has a nearly identical melting temperature as wild type PAP) [Balbo 2007a]; N226A (mutation affects the equilibrium between the open- and closed-domain forms of the enzyme) [Balbo 2007a]; N226A (the mutant has a nearly identical melting temperature as wild type PAP) [Balbo 2007a]; Y224F (mutation affects the equilibrium between the open- and closed-domain forms of the enzyme) [Balbo 2007a]; Y224F (altered melting temperature (44°C) compared to the wild type enzyme) [Balbo 2007a]; V498Y/C485R (the mutant is unable to bind Fip1 but retains full polymerase activity) [Meinke 2008]
Subunits in Saccharomyces cerevisiae: monomer (1 * 63000, SDS-PAGE) [Lingner 1991]; More polynucleotide adenylyltransferase Trf5p is part of a complex similar to TRAMP complex and with overlapping functions [Houseley 2006]; Pap1 N-terminus interacts with the first 300 amino acids of Pta1 and with Cft1, two subunits of the cleavage/polyadenylation factor, in which Pap1 resides, and with nucleic-acid binding proteins Nab6 and Sub1with known links to 30 end processing [Ezeokonkwo 2012]
Molecular weight in Saccharomyces cerevisiae: 47000 Da (gel filtration) [Lingner 1991]; 63000 Da (1 * 63000, SDS-PAGE) [Lingner 1991]
pH optimum in Saccharomyces cerevisiae: 7 (Mn2+-activated enzyme) [Lingner 1991]
Thermal stability in Saccharomyces cerevisiae: 30-48 °C (remains stable at 30°C, the melting temperature for the wild type enzyme is at 48°C) [Balbo 2007a]
Stability in Saccharomyces cerevisiae: a decay of PAP activity with a half-life of approximately 2 h (on ice) is observed when Nonidet-P 40 is omitted from the enzyme storage solution [Balbo 2005]; substrates poly(A) and Mg-ATP induce the conformational change, resulting in stabilization of the closed enzyme state and enabling catalysis [Balbo 2007a]
Crystal structure in Saccharomyces cerevisiae: alone and in complex with 3’-dATP [Bard 2000]; mutant D154A in complex with MgATP-RNA, hanging drop vapour diffusion method, in 0.1 M bis-Tris propane, pH 6.4, 0.2 M Li-acetate, and 16% PEG 3350 [Balbo 2007a]; mutant D154A, trapped in complex with ATP and a five residue poly(A). Enzyme has undergone significant domain movement and shows a closed conformation with extensive interactions between substrates and all three polymerase domains [Balbo 2007a]; tethered to the 3'-end processing complex via Fip1 peptide, hanging drop vapour diffusion method, with 100 mM MES, pH 6.5, 8-10% PEG 20000 [Meinke 2008]; hanging drop vapour diffusion method, using 20% (w/v) PEG 8000, 100 mM magnesium acetate, 100 mM imidazole (pH 6.2), 3% ethylene glycol [Balbo 2007b]
Cloning in Saccharomyces cerevisiae: expression in Escherichia coli [Zhelkovsky 2004]; expressed in HEK-293 cells [Mellman 2008]
Purification in Saccharomyces cerevisiae: recombinant yeast PAP is purified by nickel affinity and anion exchange chromatography using NTA agarose and Source S resins [Balbo 2005]; polynucleotide adenylyltransferase Trf5p copurifies with Mtr4p and Air1p of the polyadenylation complex [Houseley 2006]; nickel affinity column chromatography and ion exchange chromatography [Balbo 2007a]; Ni-affinity column chromatography [Balbo 2007b]

References:
[Bollum 1974] Bollum, F.J.; Chang, L.M.S.; Tsiapalis, C.M.; Dorson, J.W. Nucleotide polymerizing enzymes from calf thymus gland (1974), Methods Enzymol., 29E, 70-81.
[Edmonds 1982] Edmonds, M. Poly(A) adding enzymes (1982), The Enzymes,3rd Ed. (Boyer,P. D. ,ed. ), 15, 217-244.
[Winters 1973a] Winters, M.A.; Edmonds, M. A poly(A) polymerase from calf thymus. Purification and properities of the enzyme (1973), J. Biol. Chem., 248, 4756-4762.
[Winters 1973b] Winters, M.A.; Edmonds, M. A poly(A) polymerase from calf thymus. Characterization of the reaction product and the primer requirement (1973), J. Biol. Chem., 248, 4763-4768.
[Raabe 1991] Raabe, T.; Bollum, F.J.; Manley, J.L. Primary structure and expression of bovine poly(A) polymerase (1991), Nature, 353, 229-234.
[Tsiapalis 1975] Tsiapalis, C.M.; Dorson, J.W.; Bollum, F.J. Purification of terminal riboadenylate transferase from calf thymus gland (1975), J. Biol. Chem., 250, 4486-4496.
[Wahle 1991a] Wahle, E.; Martin, G.; Schiltz, E.; Keller, W. Isolation and expression of cDNA clones encoding mammalian poly(A) polymerase (1991), EMBO J., 10, 4251-4257.
[Wahle 1991b] Wahle, E. Purification and characterization of a mammalian polyadenylate polymerase involved in the 3 end processing of messenger RNA precursors (1991), J. Biol. Chem., 266, 3131-3139.
[Lingner 1991] Lingner, J.; Radtke, I.; Wahle, E.; Keller, W. Purification and characterization of poly(A) polymerase from Saccharomyces cerevisiae (1991), J. Biol. Chem., 266, 8741-8746.
[Ohyama 1980] Ohyama, Y.; Fukami, H.; Ohta, T. Purification and characterization of a poly(A) polymerase from beef liver nuclei (1980), J. Biochem., 88, 337-348.
[Martin 2000] Martin, G.; Keller, W.; Doublie, S. Crystal structure of mammalian poly(A) polymerase in complex with an analog of ATP (2000), EMBO J., 19, 4193-4203.
[Bard 2000] Bard, J.; Zhelkovsky, A.M.; Helmling, S.; Earnest, T.N.; Moore, C.L.; Bohm, A. Structure of yeast poly(A) polymerase alone and in complex with 3'-dATP (2000), Science, 289, 1346-1349.
[Sillero 2003] Sillero, M.A.; de Diego, A.; Silles, E.; Osorio, H.; Sillero, A. Polyphosphates strongly inhibit the tRNA dependent synthesis of poly(A) catalyzed by poly(A) polymerase from Saccharomyces cerevisiae (2003), FEBS Lett., 550, 41-45.
[Wittmann 1997] Wittmann, T.; Wahle, E. Purification and characterization of full-length mammalian poly(A) polymerase (1997), Biochim. Biophys. Acta, 1350, 293-305.
[Hooker 2001] Hooker, L.; Strong, R.; Adams, R.; Handa, B.; Merrett, J.H.; Martin, J.A.; Klumpp, K. A sensitive, single-tube assay to measure the enzymatic activities of influenza RNA polymerase and other poly(A) polymerases: application to kinetic and inhibitor analysis (2001), Nucleic Acids Res., 29, 2691-2698.
[Zhelkovsky 1995] Zhelkovsky, A.M.; Kessler, M.M.; Moore, C.L. Structure-function relationships in the Saccharomyces cerevisiae poly(A) polymerase. Identification of a novel RNA binding site and a domain that interacts with specificity factor(s) (1995), J. Biol. Chem., 270, 26715-26720.
[Sillero 2002] Sillero, M.A.; De Diego, A.; Osorio, H.; Sillero, A. Dinucleoside polyphosphates stimulate the primer independent synthesis of poly(A) catalyzed by yeast poly(A) polymerase (2002), Eur. J. Biochem., 269, 5323-5329.
[Kerwitz 2003] Kerwitz, Y.; Kuehn, U.; Lilie, H.; Knoth, A.; Scheuermann, T.; Friedrich, H.; Schwarz, E.; Wahle, E. Stimulation of poly(A) polymerase through a direct interaction with the nuclear poly(A) binding protein allosterically regulated by RNA (2003), EMBO J., 22, 3705-3714.
[Balbo 2005] Balbo, P.B.; Meinke, G.; Bohm, A. Kinetic studies of yeast polyA polymerase indicate an induced fit mechanism for nucleotide specificity (2005), Biochemistry, 44, 7777-7786.
[Chen 2004] Chen, L.S.; Sheppard, T.L. Chain termination and inhibition of Saccharomyces cerevisiae poly(A) polymerase by C-8-modified ATP analogs (2004), J. Biol. Chem., 279, 40405-40411.
[Martin 2004] Martin, G.; Moglich, A.; Keller, W.; Doublie, S. Biochemical and structural insights into substrate binding and catalytic mechanism of mammalian poly(A) polymerase (2004), J. Mol. Biol., 341, 911-925.
[Zhelkovsky 2004] Zhelkovsky, A.; Helmling, S.; Bohm, A.; Moore, C. Mutations in the middle domain of yeast poly(A) polymerase affect interactions with RNA but not ATP (2004), RNA, 10, 558-564.
[Houseley 2006] Houseley, J.; Tollervey, D. Yeast Trf5p is a nuclear poly(A) polymerase (2006), EMBO Rep., 7, 205-211.
[Balbo 2007a] Balbo, P.B.; Bohm, A. Mechanism of poly(A) polymerase: Structure of the enzyme-MgATP-RNA ternary complex and kinetic analysis (2007), Structure, 15, 1117-1131.
[Meinke 2008] Meinke, G.; Ezeokonkwo, C.; Balbo, P.; Stafford, W.; Moore, C.; Bohm, A. Structure of yeast poly(A) polymerase in complex with a peptide from Fip1, an intrinsically disordered protein (2008), Biochemistry, 47, 6859-6869.
[Balbo 2007b] Balbo, P.B.; Toth, J.; Bohm, A. X-ray crystallographic and steady state fluorescence characterization of the protein dynamics of yeast polyadenylate polymerase (2007), J. Mol. Biol., 366, 1401-1415.
[Mellman 2008] Mellman, D.L.; Gonzales, M.L.; Song, C.; Barlow, C.A.; Wang, P.; Kendziorski, C.; Anderson, R.A. A PtdIns4,5P2-regulated nuclear poly(A) polymerase controls expression of select mRNAs (2008), Nature, 451, 1013-1017.
[Holbein 2008] Holbein, S.; Freimoser, F.M.; Werner, T.P.; Wengi, A.; Dichtl, B. Cordycepin-hypersensitive growth links elevated polyphosphate levels to inhibition of poly(A) polymerase in Saccharomyces cerevisiae (2008), Nucleic Acids Res., 36, 353-363.
[Chen 2010] Chen, L.S.; Du-Cuny, L.; Vethantham, V.; Hawke, D.H.; Manley, J.L.; Zhang, S.; Gandhi, V. Chain termination and inhibition of mammalian poly(A) polymerase by modified ATP analogues (2010), Biochem. Pharmacol., 79, 669-677.
[Yang 2011] Yang, Q.; Faucher, F.; Coseno, M.; Heckman, J.; Doublie, S. Purification, crystallization and preliminary X-ray diffraction of a disulfide cross-linked complex between bovine poly(A) polymerase and a chemically modified 15-mer oligo(A) RNA (2011), Acta Crystallogr. Sect. F, 67, 241-244.
[Ezeokonkwo 2012] Ezeokonkwo, C.; Ghazy, M.A.; Zhelkovsky, A.; Yeh, P.C.; Moore, C. Novel interactions at the essential N-terminus of poly(A) polymerase that could regulate poly(A) addition in Saccharomyces cerevisiae (2012), FEBS Lett., 586, 1173-1178.
[Losh 2015] Losh, J.S.; King, A.K.; Bakelar, J.; Taylor, L.; Loomis, J.; Rosenzweig, J.A.; Johnson, S.J.; van Hoof, A. Interaction between the RNA-dependent ATPase and poly(A) polymerase subunits of the TRAMP complex is mediated by short peptides and important for snoRNA processing (2015), Nucleic Acids Res., 43, 1848-1858.